Relations of Homo sapiens TRNT1 in Comparative Toxicogenomics Database, through Pathway Commons
Gene-to-gene relations here were derived automatically, often by joining two papers through a shared chemical. They need not mean that one gene acts on the other.

TRNT1 has its state changed by OGA.
TRNT1 is affected by 17beta-estradiol [PMID 31614463]; 4,4'-sulfonyldiphenol [PMID 31601247, 34186270]; Delta(9)-tetrahydrocannabinol [PMID 16597638]; Resveratrol [PMID 23557933]; aflatoxin B1 [PMID 30157460]; amiodarone [PMID 19774075]; aristolochic acid A [PMID 33212167]; benzo[a]pyrene [PMID 27901495]; bisphenol A [PMID 34186270]; cyclosporin A [PMID 20106945, 25562108]; dicrotophos [PMID 28302478]; enzyme inhibitor [PMID 23301498]; formaldehyde [PMID 23649840]; hydrogen peroxide [PMID 20044591]; ivermectin [PMID 32959892]; nickel sulfate [PMID 22714537]; ozone [PMID 35430440]; paracetamol [PMID 25704631]; potassium chromate [PMID 22714537]; urethane [PMID 28818685]; valproic acid [PMID 23179753, 27188386, 28001369]; vorinostat [PMID 27188386].